N,1-di-(9Z-octadecenoyl)-sn-glycero-3-phosphoethanolamine + H2O = N-(9Z-octadecenoyl)-sn-glycero-3-phosphoethanolamine + (9Z)-octadecenoate + H(+)
Rhea reaction RHEA:45396

Left side:
- N,1-di-(9Z-octadecenoyl)-sn-glycero-3-phosphoethanolamine [N,1-dioleoyl-sn-glycero-3-phosphoethanolamine(1−)]: CHEBI:85222; formula C41H77NO8P, charge -1; SMILES CCCCCCCC/C=C\CCCCCCCC(=O)NCCOP(=O)([O-])OC[C@H](O)COC(=O)CCCCCCC/C=C\CCCCCCCC
- H2O [water]: CHEBI:15377; formula H2O, charge 0; SMILES O
Right side:
- N-(9Z-octadecenoyl)-sn-glycero-3-phosphoethanolamine [N-oleoyl-sn-glycero-3-phosphoethanolamine(1−)]: CHEBI:85229; formula C23H45NO7P, charge -1; SMILES CCCCCCCC/C=C\CCCCCCCC(=O)NCCOP(=O)([O-])OC[C@H](O)CO
- (9Z)-octadecenoate [oleate]: CHEBI:30823; formula C18H33O2, charge -1; SMILES CCCCCCCC/C=C\CCCCCCCC(=O)[O-]
- H(+) [hydron]: CHEBI:15378; formula H, charge 1; SMILES [H+]
Reaction SMILES (left to right): CCCCCCCC/C=C\CCCCCCCC(=O)NCCOP(=O)([O-])OC[C@H](O)COC(=O)CCCCCCC/C=C\CCCCCCCC.[H]O[H]>>CCCCCCCC/C=C\CCCCCCCC(=O)NCCOP(=O)([O-])OC[C@H](O)CO.CCCCCCCC/C=C\CCCCCCCC(=O)[O-].[H+]
Status: approved, chemically balanced.
Specific form of: N,1-diacyl-sn-glycero-3-phosphoethanolamine + H2O = N-acyl-sn-glycero-3-phosphoethanolamine + a fatty acid + H(+) (RHEA:45420)

Enzymes curated in Swiss-Prot (3 proteins, 3 organisms):
- Mus musculus (Mouse): Abhd4, (Lyso)-N-acylphosphatidylethanolamine lipase (Q8VD66; physiological direction left-to-right; experimental; PMID:16818490)
- Bos taurus (Bovine): ABHD4, (Lyso)-N-acylphosphatidylethanolamine lipase (Q5EA59; physiological direction left-to-right; by similarity)
- Homo sapiens (Human): ABHD4, (Lyso)-N-acylphosphatidylethanolamine lipase (Q8TB40; physiological direction left-to-right; by similarity)

Literature: PMID:16818490
